Nitric oxide reduction in Klebsiella variicola (strain 342) (Klebsiella pneumoniae)

Class: Nitrogen metabolism

Member: Anaerobic nitric oxide reductase transcription regulator NorR, gene norR (KPK_1083), UniProt B5XVA2
  Function: Required for the expression of anaerobic nitric oxide (NO) reductase, acts as a transcriptional activator for at least the norVW operon. Activation also requires sigma-54.
  Evidence for the pathway: by sequence model
Member: Nitric oxide reductase FlRd-NAD(+) reductase, gene norW (KPK_1080), UniProt B5XVA0, EC 1.18.1.-
  2 reduced [nitric oxide reductase rubredoxin domain] + NAD(+) + H(+) = 2 oxidized [nitric oxide reductase rubredoxin domain] + NADH [RHEA:42960]
  Cofactors: FAD
  Location: Cytoplasm
  Function: One of at least two accessory proteins for anaerobic nitric oxide (NO) reductase. Reduces the rubredoxin moiety of NO reductase.
  Evidence for the pathway: by sequence model
